A drug

[Properties]
* Formula: C19H35N
* Exact mass: 277.2770
* Mol weight: 277.49

[Efficacy]
* Vasodilator (coronary), Calcium channel blocker

[Pathways of the targets]
* Calcium signaling pathway (hsa04020)
* Cardiac muscle contraction (hsa04260)
* Adrenergic signaling in cardiomyocytes (hsa04261)
* Vascular smooth muscle contraction (hsa04270)

[Metabolism]
* Enzyme: CYP2D6

[Class]
* Cardiovascular agent
* DG01575  Calcium channel blocker
* DG01496  Calcium channel L type blocker
* Metabolizing enzyme substrate
* DG01644  CYP2D6 substrate

Name of this drug: Perhexiline (INN)
KEGG drug D08340

[Classification]
* Anatomical Therapeutic Chemical (ATC) classification > C CARDIOVASCULAR SYSTEM > C08 CALCIUM CHANNEL BLOCKERS > C08E NON-SELECTIVE CALCIUM CHANNEL BLOCKERS > C08EX Other non-selective calcium channel blockers > C08EX02 Perhexiline
* Drug groups > Cardiovascular agent > DG01575  Calcium channel blocker > DG01496  Calcium channel L type blocker > DG00334  Perhexiline
* Drug groups > Metabolizing enzyme substrate > DG01644  CYP2D6 substrate > DG00334  Perhexiline
* Target-based classification of drugs > Ion channels > Voltage-gated ion channels > Calcium channels > CACNA1-L
* Target-based classification of drugs > Enzymes > Transferases (EC2) > Acyltransferases > CPT
* Drug metabolizing enzymes and transporters [br08309.html] > Drug metabolizing enzymes

[Comment]
* ATC code: C08EX02
* Chemical structure group: DG00334

[Cross-references]
* CAS: 6621-47-2
* PubChem: 96025027
* LigandBox: D08340
* J-GLOBAL: J8.427A
